Hfe (MGI:MGI:109191)
Organism: Mus musculus
Type: Gene Ontology causal activity model

Annotated activities:
- Hfe acts causally upstream of or within multicellular organismal-level iron ion homeostasis [mutant phenotype: PMID 10077651, PMID 22960056]
- Hfe acts causally upstream of or within hormone biosynthetic process (occurs in liver) [mutant phenotype: PMID 15914561]
- Hfe acts causally upstream of or within multicellular organismal-level iron ion homeostasis (occurs in liver) [mutant phenotype: PMID 15131800]